Curated chemical-gene interactions, Comparative Toxicogenomics Database
Organism: Mus musculus

The compound results in decreased activity of protein:
- Alad (PMID 25490531)

The compound results in decreased methylation of promoter:
- Bdnf (PMID 18184782)

The compound results in increased expression of mRNA:
- Bdnf (PMID 18184782)

Interactions in context:
- carvacryl acetate inhibits the reaction [the compound results in decreased activity of ALAD protein] (PMID 25490531)
- GAD2 gene mutant form results in increased susceptibility to the compound (PMID 8954991)

Effects on cell and tissue processes:
- the compound inhibits the reaction [Glycine results in increased inhibitory chemical synaptic transmission], in Trigeminal Caudal Nucleus, Neurons (PMID 31997638)
- the compound results in increased neuronal signal transduction, in Cerebellum, Cells, Cultured (PMID 33068620)
- carvacryl acetate inhibits the reaction [the compound results in decreased positive regulation of P-type sodium:potassium-exchanging transporter activity], in Hippocampus, Synaptic Membranes, Subcellular Fractions (PMID 25490531)
- the compound results in decreased positive regulation of P-type sodium:potassium-exchanging transporter activity, in Hippocampus, Synaptic Membranes, Subcellular Fractions (PMID 25490531)
- the compound affects transmission of nerve impulse, in Brain, Neurons (PMID 26498506)

Compound: Picrotoxin (MeSH D010852)
